Working model for the regulation of proliferation and migration of breast cancer cells by CTX
Chlorotoxin targets ERα/VASP signaling pathway to combat breast cancer. Ying Wang, et al. Cancer Med. 2019 Apr;8(4):1679-1693. PMC6488122, F7

Working model for the regulation of proliferation and migration of breast cancer cells by CTX. CTX can directly interact with ERα to inhibit the expression of ERα, which inhibits the ERα/VASP signaling pathway, leading to suppression of cell growth and migration in breast cancer. CTX, chlorotoxin; ER, estrogen receptor

Automatic matches of the figure's words to Homo sapiens gene names (unchecked): CYP27A1, ESR1, ERAL1, VASP
